Caption: We present a model of how pol II (L1 and mRNA) and pol III transcript interactions with their respective cellular components in the cytoplasm may influence the retrotransposition timing of LINEs and SINEs. Structures are not drawn to scale. Transcription and processing are not the limiting steps for L1 and Alu, as both pol II and pol III spliced tagged transcripts are present in the cytoplasm as early as 3 h post-transfection. However, Alu requires about 24 h to generate an insert, while L1 requires about 48 h (*). Pol II transcript: LINE RNA and pol II-driven mRNAs reach the cytoplasm after processing and modifications. The cytoplasmic pol II transcript has been spliced, polyadenylated and capped at its 5′ end (shown as a black dot at the end of the RNA). The cap allows the recognition by several proteins involved in translation forming a large protein complex interacting with the transcript. Capping also allows for the association with the PABP-1, elongation factors and the circularization of the mRNA (not shown). This large multi-protein complex interacts with the translation machinery to generate the needed ORF1 and ORF2 proteins. The generated proteins will preferentially bind to the L1 RNA that encoded them (cis-preference). Multiple ORF1p molecules (yellow circles) and possibly ORF2p (red circle) bind the L1 transcript. We propose that the formation of the L1 RNP complex will allow the L1 RNA to separate from the translation machinery and evade the normal degradation pathway en route to the nucleus. This process of detachment from the ribosomal complex and avoidance of the RNA decay pathways may increase the time requirement for L1 retrotransposition. These extra steps probably contribute to the extended time requirement for L1 to complete the retrotransposition process. The L1 RNA (likely as an RNP with ORF1 and ORF2) reaches the nucleus and generates a new insert (represented as a white box in the DNA). In our assay system, the insertion process of L1 elements requires about 48 hours for completion. Cellular RNAs (e.g., mRNAs and the pol II Alu RNA) can occasionally use the L1 proteins to mediate their mobility in trans. However, retropseudogene (pol II mRNA) inserts are not efficiently generated in our experimental system and require ORF1p. We propose that the spurious interaction with ORF1p allows these mRNAs to be shunted to the nucleus to go through the retrotransposition process. In addition, it is likely that ORF1p also contributes to the retrotransposition process in the nucleus. The ORF1mneo transcript generates inserts more efficiently than the other tested pol II transcripts, possibly because of close proximity to ORF1p in cis. Overall, the efficiency of a pol II transcript to generate inserts in tissue culture is likely correlated with its ability to interact with ORF1p. The role of ORF2p in the cytoplasm is unclear. Pol III transcript: SINE RNA reaches the cytoplasm with little or no processing and interacts with specific proteins. The cytoplasmic SINE RNP is stable and compact. In the case of Alu, the transcript forms a specific structure which binds the SRP9 (green circle) and SRP14 (blue circle) proteins. It is hypothesized that these proteins may target SINE RNA to the ribosomes, generating transient close proximity to nascent L1 proteins that might be essential for SINEs to efficiently use L1 in trans for retrotransposition. Although SINE RNPs may be targeted to the ribosomes, they are not functional components of the translational complex, making this interaction likely transitory. Whether pol III RNA gains access to the L1 retrotransposition machinery in the cytoplasm or in the nucleus remains undetermined. Because SINE transcripts are not translated or functional components of the translational complex, the SINE RNPs are likely “free” to sequester the L1 proteins and immediately proceed with the retrotransposition cycle. We propose that the pol III SINE probably reaches the nucleus in a more efficient manner than the pol II transcripts, such as the L1 RNA, which must first dissociate from the translational complex and avoid the normal mRNA degradation pathway. In our system, the insertion process of an Alu requires 24 hours or less for completion (* represented as a white box in the DNA).
Paper: The RNA Polymerase Dictates ORF1 Requirement and Timing of LINE and SINE Retrotransposition. Emily N. Kroutter, et al. PLoS Genet. 2009 Apr;5(4):e1000458. PMC2666806, F8
Pathway figure: The RNA Polymerase Dictates ORF1 Requirement and Timing of LINE and SINE Retrotransposition
